Organism: Homo sapiens
Source: DisGeNet, disease

Members (3):
- BPIFA1, CAT, NOS1

Category: Partial Fetal Alcohol Syndrome